Putrescine transport ATP-binding protein potG (potG, PA0302)

Organism: Pseudomonas aeruginosa PAO1
Location: Cell inner membrane; Peripheral membrane protein (Potential)
General function: Amino acid transport and metabolism
Specific function: Part of the binding-protein-dependent transport system for putrescine. Probably responsible for energy coupling to the transport system

Metabolites:
Adenosine triphosphate; ADP; Hydrogen ion; Phosphate; Putrescine; Water

Gene Ontology:
Component: ATP-binding cassette (ABC) transporter complex; cell part; macromolecular complex; membrane; protein complex
Function: active transmembrane transporter activity; adenyl nucleotide binding; adenyl ribonucleotide binding; amine transmembrane transporter activity; ATP binding; ATPase activity; binding; catalytic activity; hydrolase activity; hydrolase activity, acting on acid anhydrides; hydrolase activity, acting on acid anhydrides, catalyzing transmembrane movement of substances; hydrolase activity, acting on acid anhydrides, in phosphorus-containing anhydrides; nucleoside binding; nucleoside-triphosphatase activity; nucleotide binding; polyamine transmembrane transporter activity; polyamine-transporting ATPase activity; purine nucleoside binding; pyrophosphatase activity; transmembrane transporter activity; transporter activity
Process: amine transport; establishment of localization; polyamine transport; transport